One subsystem of iEKO11_1354, a genome-scale metabolic model of Escherichia coli KO11FL: 41 reactions and 40 genes.

reaction | equation | compartment | EC | gene rule | PMID
Adenosylmethionine decarboxylase | S-Adenosyl-L-methionine + H+ => S-Adenosylmethioninamine + CO2 | cytosol | 4.1.1.50 | EKO11_3796 | -
Aminopropylcadaverine synthase | 1,5-Diaminopentane + S-Adenosylmethioninamine => 5-Methylthioadenosine + H+ + N-3-aminopropyl-1,5-diaminopentane | cytosol | 2.5.1.16 | EKO11_3795 | -
Methylthioadenosine nucleosidase | 5-Methylthioadenosine + H2O => 5-Methylthio-D-ribose + Adenine | cytosol | 3.2.2.9, 3.2.2.16 | EKO11_3757 | -
Spermidine synthase | S-Adenosylmethioninamine + Putrescine => 5-Methylthioadenosine + H+ + Spermidine | cytosol | 2.5.1.16 | EKO11_3795 | -
Glutathionylspermidine synthetase | ATP + Reduced glutathione + Spermidine => ADP + Glutathionylspermidine + H+ + Phosphate | cytosol | 6.3.1.8, 6.3.1.9 | EKO11_0725 | -
Glutathionylspermidine amidase | Glutathionylspermidine + H2O => Reduced glutathione + Spermidine | cytosol | 3.5.1.-, 3.5.1.78 | EKO11_0725 | -
Spermidine acetyltransferase | Acetyl-CoA + Spermidine => N1-Acetylspermidine + CoA + H+ | cytosol | 2.3.1.57 | EKO11_2194 | -
Spermidine acetyltransferase (N8) | Acetyl-CoA + Spermidine => CoA + H+ + N8-Acetylspermidine | cytosol | 2.6.1.29, 2.3.1.57 | EKO11_2194 | -
Acetylornithine deacetylase | N2-Acetyl-L-ornithine + H2O => Acetate + Ornithine | cytosol | 3.5.1.16, 3.5.1.14 | EKO11_4355 | -
Ornithine carbamoyltransferase | Carbamoyl phosphate + Ornithine <=> L-Citrulline + H+ + Phosphate | cytosol | 2.1.3.3 | EKO11_4059 | -
Argininosuccinate synthase | L-Aspartate + ATP + L-Citrulline => AMP + N(omega)-(L-Arginino)succinate + H+ + Diphosphate | cytosol | 6.3.4.5 | EKO11_0545 | -
Argininosuccinate lyase | N(omega)-(L-Arginino)succinate <=> L-Arginine + Fumarate | cytosol | 4.3.2.1 | EKO11_4352 | -
Arginine decarboxylase | L-Arginine + H+ => Agmatine + CO2 | cytosol | 4.1.1.19 | EKO11_4202 | -
Agmatinase | Agmatine + H2O => Putrescine + Urea | cytosol | 3.5.3.11 | EKO11_0790 | -
Putrescine Transaminase | 2-Oxoglutarate + Putrescine => 4-Aminobutanal + L-Glutamate | cytosol | 2.6.1.29, 2.6.1.82 | EKO11_0646 | -
Aminobutyraldehyde dehydrogenase | 4-Aminobutanal + H2O + NAD+ => 4-Aminobutanoate + 2 H+ + NADH | cytosol | 1.2.1.19, 1.2.1.3, 1.2.1.- | EKO11_2375 | -
4-aminobutyrate transaminase | 4-Aminobutanoate + 2-Oxoglutarate => L-Glutamate + Succinic semialdehyde | cytosol | 2.6.1.19 | EKO11_1109 or EKO11_2548 | -
N-acetylglutamate synthase | Acetyl-CoA + L-Glutamate => N-Acetyl-L-glutamate + CoA + H+ | cytosol | 2.3.1.1 | EKO11_0923 | -
Acetylglutamate kinase | N-Acetyl-L-glutamate + ATP => N-Acetyl-L-glutamyl 5-phosphate + ADP | cytosol | 2.7.2.8 | EKO11_4353 | -
N-acetyl-g-glutamyl-phosphate reductase | N-Acetyl-L-glutamate 5-semialdehyde + NADP+ + Phosphate <=> N-Acetyl-L-glutamyl 5-phosphate + H+ + NADPH | cytosol | 1.2.1.38 | EKO11_4354 | -
Acetylornithine transaminase | N2-Acetyl-L-ornithine + 2-Oxoglutarate <=> N-Acetyl-L-glutamate 5-semialdehyde + L-Glutamate | cytosol | 2.6.1.11 | EKO11_2027 or EKO11_0385 | -
N-acetylornithine deacetylase | N-Acetyl-L-glutamate 5-semialdehyde + H2O => Acetate + L-Glutamate 5-semialdehyde | cytosol | - | EKO11_4355 | -
L-glutamate 5-semialdehyde dehydratase (spontaneous) | L-Glutamate 5-semialdehyde => 1-Pyrroline-5-carboxylate + H2O + H+ | cytosol | - | none (spontaneous) | -
1-pyrroline-5-carboxylate dehydrogenase | 1-Pyrroline-5-carboxylate + 2 H2O + NAD+ => L-Glutamate + H+ + NADH | cytosol | 1.5.1.12, 1.2.1.88 | EKO11_2816 | -
Glutamate 5-kinase | ATP + L-Glutamate => ADP + L-Glutamate 5-phosphate | cytosol | 2.7.2.11 | EKO11_3565 | -
Glutamate-5-semialdehyde dehydrogenase | L-Glutamate 5-phosphate + H+ + NADPH => L-Glutamate 5-semialdehyde + NADP+ + Phosphate | cytosol | 1.2.1.41 | EKO11_3564 | -
2-keto-4-methylthiobutyrate transamination | 2-keto-4-methylthiobutyrate + L-Glutamate => 2-Oxoglutarate + L-Methionine | cytosol | 2.6.1.57, 2.6.1.5 | EKO11_4267 | -
Succinylornithine transaminase | 2-Oxoglutarate + N2-Succinyl-L-ornithine => L-Glutamate + N2-Succinyl-L-glutamate 5-semialdehyde | cytosol | 2.6.1.81 | EKO11_2027 | -
Succinylglutamic semialdehyde dehydrogenase | H2O + NAD+ + N2-Succinyl-L-glutamate 5-semialdehyde => 2 H+ + NADH + N2-Succinyl-L-glutamate | cytosol | 1.2.1.71 | EKO11_2029 | -
Succinylglutamate desuccinylase | H2O + N2-Succinyl-L-glutamate => L-Glutamate + Succinate | cytosol | 3.5.1.96 | EKO11_2031 | -
Pyrroline-5-carboxylate reductase | 1-Pyrroline-5-carboxylate + 2 H+ + NADPH => NADP+ + L-Proline | cytosol | 1.5.1.2 | EKO11_3462 | -
Proline dehydrogenase | FAD + L-Proline => 1-Pyrroline-5-carboxylate + FADH2 + H+ | cytosol | 1.5.-.-, 1.5.99.8 | EKO11_2816 | -
Gamma-hydroxybutyrate dehydrogenase (NADH) | H+ + NADH + Succinic semialdehyde <=> Gamma-hydroxybutyrate + NAD+ | cytosol | 1.1.1.61 | EKO11_4480 | -
Succinate-semialdehyde dehydrogenase (NAD) | H2O + NAD+ + Succinic semialdehyde => 2 H+ + NADH + Succinate | cytosol | 1.2.1.16, 1.2.1.24 | EKO11_2291 | -
Succinate-semialdehyde dehydrogenase (NADP) | H2O + NADP+ + Succinic semialdehyde => 2 H+ + NADPH + Succinate | cytosol | 1.2.1.79, 1.2.1.16 | EKO11_1110 or EKO11_2291 | -
Arginine succinyltransferase | L-Arginine + Succinyl-CoA => CoA + H+ + N2-Succinyl-L-arginine | cytosol | 2.3.1.109 | EKO11_2028 | -
Succinylarginine dihydrolase | 2 H2O + 2 H+ + N2-Succinyl-L-arginine => CO2 + 2 Ammonium + N2-Succinyl-L-ornithine | cytosol | 3.5.3.23 | EKO11_2030 | -
Ornithine Decarboxylase | H+ + Ornithine => CO2 + Putrescine | cytosol | 4.1.1.17 | EKO11_0763 | -
Arginine decarboxylase | L-Arginine + H+ => Agmatine + CO2 | periplasm | 4.1.1.19 | EKO11_0788 | -
Carbamoyl-phosphate synthase (glutamine-hydrolysing) | 2 ATP + L-Glutamine + H2O + Bicarbonate => 2 ADP + Carbamoyl phosphate + L-Glutamate + 2 H+ + Phosphate | cytosol | 6.3.5.5 | EKO11_3881 and EKO11_3880 | -
Aminopeptidase (pro-gly) | H2O + L-Prolinylglycine => Glycine + L-Proline | cytosol | - | EKO11_4053 or EKO11_3570 or EKO11_1210 or EKO11_2898 | -

Subsystem: Arginine and Proline Metabolism